A drug

## Properties
Formula: C29H32N6O4S
Exact mass: 560.2206
Mol weight: 560.67

## Efficacy
Antineoplastic, Receptor tyrosine kinase inhibitor

## Targets
FLT3 (CD135)

## Pathways of the targets
Hematopoietic cell lineage (hsa04640)
Pathways in cancer (hsa05200)

## Metabolism
Enzyme: CYP3A

## Class
Antineoplastic
DG01918  Tyrosine kinase inhibitor
DG01917  Receptor tyrosine kinase inhibitor
Metabolizing enzyme substrate
DG01633  CYP3A/CYP3A4 substrate

This drug is Quizartinib (USAN/INN).
KEGG drug D09955

## Classification
Anatomical Therapeutic Chemical (ATC) classification > L ANTINEOPLASTIC AND IMMUNOMODULATING AGENTS > L01 ANTINEOPLASTIC AGENTS > L01E PROTEIN KINASE INHIBITORS > L01EX Other protein kinase inhibitors > L01EX11 Quizartinib
Drug groups > Antineoplastic > DG01918  Tyrosine kinase inhibitor > DG01917  Receptor tyrosine kinase inhibitor > DG01364  Quizartinib
Drug groups > Metabolizing enzyme substrate > DG01633  CYP3A/CYP3A4 substrate > DG01364  Quizartinib
Target-based classification of drugs > Protein kinases > Receptor tyrosine kinases (RTK) > PDGFR family > FLT3 (CD135)
Drug metabolizing enzymes and transporters [br08309.html] > Drug metabolizing enzymes

## Comment
ATC code: L01EX11
Chemical structure group: DG01364
Product (DG01364): D09956<JP/US>

## Cross-references
CAS: 950769-58-1
PubChem: 135626680
ChEBI: 90217
PDB-CCD: P30[PDBj]
LigandBox: D09955
